Pathway figure: Integration of oncogenic KRAS signaling by MYC in PDECs
Paper: Oncogenic KRAS and the EGFR loop in pancreatic carcinogenesis—A connection to licensing nodes. Christian Schneeweis, et al. Small GTPases. 2018;9(6):457-464. PMC6205075, F2

Caption: Integration of oncogenic KRAS signaling by MYC in PDECs. GTP-bound oncogenic RAS induces several effector pathways. Depicted are the pathways with clear and definite impact on the carcinogenesis in the pancreas. Canonical signaling leads to activation of the RAF - (mitogen-activated kinase/ERK kinase) MEK - extracellular regulated kinase (ERK) protein kinase signaling pathway. Non-canonical signaling initiates the phosphoinositide 3-kinase (PI3Ks)-AKT-glycogen synthase kinase 3 (GSK3) cascade. ERK can phosphorylate MYC at serine 62 (S62), contributing to its stabilization and activity. AKT-mediated inhibitory phosphorylation of GSK3 impairs MYC threonine 58 (T58) phosphorylation and degradation. The KRASmut induced EGFR-loop increases MYC mRNA expression. The function of MYC to license growth and cell cycle entry is depicted.
